Transport systems of one family in the Transporter Classification Database ().

Enterobacterial phage T1 U-spanin, gp11, of 133 aas (Summer et al. 2007). It disrupts the host outer membrane and participates in cell lysis during virus exit. The spanin complex usually conducts the final step in host lysis by disrupting the outer membrane after holin and endolysin action have permeabilized the inner membrane and degraded the host peptidoglycans. Host outer membrane disruption is possibly due to local fusion between the inner and outer membrane performed by the spanin (Young 2014; Fernandes and São-José 2018). This spanin has been used for phage-based antimicrobial development (Yamashita et al. 2024).
Example: U-spanin of phage T1 (Q6XQ97) [gp11 mediates lysis in the absence of holin and endolysin function when the peptidoglycan density is depleted by starvation for murein precursors. Thus, the peptidoglycan is a negative regulator of gp11 function, supporting a model in which gp11 acts by fusing the inner and outer membranes, a mode of action analogous to but mechanistically distinct from that proposed for two-component spanin systems (Kongari et al. 2018)., Virus]
Protein: 11 (Q6XQ97) - U-spanin - Escherichia phage T1 (Bacteriophage T1) - 2 TMS - Host cell inner membrane / Single-pass membrane protein

Uncharacterized spanin of 188 aas and 2 TMSs, N- and C-terminal.
Example: UP of Pantoea phage LIMEzero
Protein: YP_004539126.1 - hypothetical protein LIMEzero_ORF53 - Pantoea phage LIMEzero - 2 TMS

Uncharacterized spanin of 134 aas and 2 TMSs, N- and C-terminal.
Example: UP of Escherichia virus KP26
Protein: YP_277497.1 - hypothetical protein JK_57 - Escherichia virus KP26 - 2 TMS

Uncharacterized putative spanin of 134 aas and 2 TMSs, N- and C-terminal.
Example: Spanin of Proteus phage PM16
Protein: YP_009147876.1 - hypothetical protein PM16_42 - Proteus phage PM16 - 1 TMS

Uncharacterized putative spanin of 132 aas and 2 TMSs, N- and C-terminal.
Example: UP of Marinomonas phage CB5A
Protein: ASP46273.1 - hypothetical protein - Marinomonas phage CB5A - 2 TMS

Protein: QGZ00943.1

Protein: QEG07172.1

Protein: QYW06209.1

Uncharacterized putative spanin of 161 aas and 2 or 3 TMSs with one N-terminal and one or two C-terminnal.
Example: UP of Colwellia phage 9A
Protein: YP_006489227.1 - hypothetical protein COPG_00041 - Colwellia phage 9A - 2 TMS

Uncharacterized putative spanin of 141 aas and 2 TMSs, N- and C-terminal.
Example: UP of Pseudoalteromonas phage PH357
Protein: APC44378.1 - hypothetical protein - Pseudoalteromonas phage PH357

Uncharacterized putative spanin of 135 aas and 1 N-terminal TMS. May be incomplete.
Example: UP of Kibdelosporangium sp. MJ126-NF4
Protein: WP_042179714.1 - hypothetical protein - Kibdelosporangium sp. MJ126-NF4 - 1 TMS

Putative spanin of 117 aas and 1 N-terminal TMS.
Example: Spanin of Amycolatopsis methanolica group
Protein: WP_027933536.1 - MULTISPECIES: hypothetical protein - Amycolatopsis methanolica group - 1 TMS

Putative spanin of 122 aas and 1 N-terminal TMS.
Example: Spanin of Sphaerisporangium krabiense
Protein: WP_184616980.1 - hypothetical protein - Sphaerisporangium krabiense

Putative spanin of 134 aas and 1 N-terminal TMS
Example: Spanin of Streptomyces sp. NPDC050997
Protein: WP_362444802.1 - hypothetical protein - Streptomyces sp. NPDC050997 - 1 TMS

Protein: XRQ88050

Uncharacterized putative spanin of 117 aas and 2 TMSs, N- and C-terminal.
Example: UP of Salinihabitans flavidus
Protein: WP_093120881.1 - hypothetical protein - Salinihabitans flavidus - 2 TMS

Uncharacterized putative spanin of 109 aas and 2 TMSs, N- and C-terminal.
Example: UP of Rhodovulum sulfidophilum
Protein: WP_075782954.1 - hypothetical protein - Rhodovulum sulfidophilum - 2 TMS

Uncharacterized putative spanin of 124 aas and 2 TMSs, N- and C-terminal.
Example: UP of Mameliella alba
Protein: WP_088671139.1 - hypothetical protein - Mameliella alba - 2 TMS

Uncharacterized putative spanin of 112 aas and 2 TMSs, N- and C-terminal.
Example: UP of Roseobacter virus SIO1
Protein: NP_064759.1 - gp22 - Roseobacter virus SIO1 - 2 TMS

The entry described above is The Spanin2 (Spanin2) Family (TC 1.M.2).